Relations of Homo sapiens ZNF888 in Comparative Toxicogenomics Database, through Pathway Commons

ZNF888 is affected by acrylamide [PMID 32763439]; cadmium atom [PMID 35301059]; triclosan [PMID 30510588].